Fatty acid beta-oxidation 2
Caenorhabditis elegans pathway, WikiPathways WP148
Classified as: fatty acid beta degradation pathway; classic metabolic pathway

Molecular mechanisms regulating lipid storage and metabolism.

Updated from Charles Redfern and Nathan Salomonis; by Magali Jaillard, Marijke Vermeer, Michiel Adrieans, Ron Schormans and Chris Evelo

How the pathway is wired (the order is not curated; it follows the arrows of the diagram):
1. [Beta Oxidation 1] leads to Decanoyl-CoA (dashed line)
2. Decanoyl-CoA leads to trans-Dec-2-enoyl-CoA (catalysed by T08G2.3)
3. trans-Dec-2-enoyl-CoA leads to (S)-3-Hydroxydecanoyl-CoA (catalysed by ech-6)
4. (S)-3-Hydroxydecanoyl-CoA leads to 3-Oxocanoyl-CoA (catalysed by F54C8.1)
5. 3-Oxocanoyl-CoA leads to Acetyl-CoA (catalysed by (T08B2.7 (ech-1.2), B0303.3 (hadb-1)))
6. 3-Oxocanoyl-CoA leads to Octaoyl-CoA (catalysed by (T08B2.7 (ech-1.2), B0303.3 (hadb-1)))
7. Acetyl-CoA leads to [TCA Cycle] (dashed line)
8. Octaoyl-CoA leads to trans-Oct-2-enoyl-CoA (catalysed by T08G2.3)
9. trans-Oct-2-enoyl-CoA leads to (S)-3-Hydroxyoctanoyl-CoA (catalysed by ech-6)
10. (S)-3-Hydroxyoctanoyl-CoA leads to 3-oxo-octanoyl-CoA (catalysed by F54C8.1)
11. 3-oxo-octanoyl-CoA leads to Acetyl-CoA (catalysed by (T08B2.7 (ech-1.2), B0303.3 (hadb-1)))
12. 3-oxo-octanoyl-CoA leads to hexanoyl-CoA (catalysed by (T08B2.7 (ech-1.2), B0303.3 (hadb-1)))
13. hexanoyl-CoA leads to trans-Hex-2-enoyl-CoA (catalysed by ACADS)
14. trans-Hex-2-enoyl-CoA leads to (S)-Hydrocyhexanoyl (catalysed by ech-6)
15. (S)-Hydrocyhexanoyl leads to 3-Oxohexanoyl-CoA (catalysed by F54C8.1)
16. 3-Oxohexanoyl-CoA leads to butanoyl-CoA (catalysed by (B0303.3 (hadb-1), T08B2.7 (ech-1.2)))
17. 3-Oxohexanoyl-CoA leads to Acetyl-CoA (catalysed by (B0303.3 (hadb-1), T08B2.7 (ech-1.2)))
18. butanoyl-CoA leads to [Beta Oxidation 3] (dashed line)
19. [Beta Oxidation Unsaturated] leads to trans-Oct-2-enoyl-CoA (dashed line)

Members (5): ech-6, hadb-1, F54C8.1, ech-1.2, T08G2.3

Compounds: 3-Oxocanoyl-CoA, Octaoyl-CoA, 3-Oxohexanoyl-CoA (CHEBI:27648), butanoyl-CoA (CHEBI:15517), (S)-3-Hydroxyoctanoyl-CoA (CHEBI:28632), Acetyl-CoA (HMDB01206), (S)-3-Hydroxydecanoyl-CoA (CHEBI:28325), hexanoyl-CoA (CHEBI:62620), trans-Hex-2-enoyl-CoA (CHEBI:28706), trans-Oct-2-enoyl-CoA (CHEBI:27537), Decanoyl-CoA (CHEBI:28493), 3-oxo-octanoyl-CoA (CHEBI:28264), trans-Dec-2-enoyl-CoA (CHEBI:10723)

Linked pathways: Beta Oxidation 3; TCA Cycle; Beta Oxidation 1; Beta Oxidation Unsaturated
References:
- Elle IC et al. (2012) A method for measuring fatty acid oxidation in C. elegans. Worm. PMID 24058820